# Resistance-Nodulation-Cell Division (RND) multidrug efflux transporter MexB RND multidrug efflux transporter MexB (mexB, PA0426)

Organism: Pseudomonas aeruginosa PAO1
Location: Cytoplasmic Membrane
General function: transport, ion transport
Specific function: transporter activity, drug transmembrane transporter activity